Organism: Bacillus subtilis 168
Source: SubtiWiki

Genes in order:
1. ilvB (BSU_28310): acetolactate synthase (large subunit)
2. ilvH (BSU_28300): acetolactate synthase (small subunit)
3. ilvC (BSU_28290): ketol-acid reductoisomerase (2-acetolactate, ketopantoate)
4. leuA (BSU_28280): 2-isopropylmalate synthase
5. leuB (BSU_28270): 3-isopropylmalate dehydrogenase
6. leuC (BSU_28260): 3-isopropylmalate dehydratase (large subunit)
7. leuD (BSU_28250): 3-isopropylmalate dehydratase (small subunit)

Termination/antitermination: T-box
Activated by: ccpA
Repressed by: codY, tnrA
Sigma factor: sigA

Operon: ilvB to leuD operon
